APOA2 (apolipoprotein A-II)
Signalling relations curated in SPIKE. Organism: Homo sapiens.

- Upstream: HNF4A regulates (effect not stated) APOA2 by transcription regulation [Ladias 1992, PMID 1639815]
- Interacts with: CFTR (Y2H) [PMID 17145710]; PLTP (IP) [PMID 16189514]; APOD (IP) [PMID 16189514]; APOC1 (IP) [PMID 16189514]